Curated chemical-gene interactions, Comparative Toxicogenomics Database
Organism: Canis lupus familiaris

Interactions in context:
- SLCO1B3 protein results in increased transport of the compound (PMID 20079461)

Compound: Sincalide (MeSH D012844)
